# The Dispanin (Dispanin) Family (TC 8.A.58)

Transporter Classification Database family. Class 8: Accessory Factors Involved in Transport; subclass 8.A: Auxiliary transport proteins. 20 transport systems.

8.A.58.1.1  The interferon-induced transmembrane protein, IFITM1 (CD225, IFI17), of 125 aas and 2 TMSs (Li et al. 2015). IFITM3 accumulation at the sites of virus fusion is a prerequisite for its antiviral activity, and this protein traps viral fusion at a hemifusion stage by preventing the formation of fusion pores. The ability to utilize alternative endocytic pathways for entry confers IFITM3-resistance to otherwise sensitive viruses (Suddala et al. 2019). The Na+/taurocholate co-transporting polypeptide (NTCP, SLC10A1) is both a physiological bile acid transporter and the high-affinity hepatic receptor for the hepatitis B and D viruses (HBV/HDV). Virus entry via endocytosis of the virus/NTCP complex involves co-factors. It is active against multiple viruses, including influenza A virus, SARS coronaviruses (SARS-CoV and SARS-CoV-2), Marburg virus (MARV), Ebola virus (EBOV), Dengue virus (DNV), West Nile virus (WNV), human immunodeficiency virus type 1 (HIV-1), hepatitis C virus (HCV) and vesicular stomatitis virus (VSV) (Shi et al. 2021). IFITMs mediate protein abundance as it regulates the expression of viral and oncogenic proteins (Gómez-Herranz et al. 2022). IFITM1 enhances cholesterol transport to the Golgi to accumulate cholesterol at Golgi-derived replication sites, providing a novel mechanism by which IFITM1 enables efficient genome replication of non-enveloped RNA virus (Ishikawa-Sasaki et al. 2023).
Example: IFITM1 of Homo sapiens [Animals]
Protein: IFITM1 (P13164) - Interferon-induced transmembrane protein 1 - Homo sapiens (Human) - 2 TMS - Cell membrane / Single-pass membrane protein

8.A.58.1.2  Interferon-induced transmembrane protein 2, IFITM2, is of 132 aas with 2 TMSs. Exosome-mediated transport of IFITM2 to dendridic cells inhibits IFNalpha (IFNα) pathway activation and blocks anti-hepatitis B virus (HBV) efficacy of exogenous IFNalpha (Shi et al. 2019). IFITMs are members of the dispanin/CD225 family that act as broad viral inhibitors by preventing viral-to-cellular membrane fusion (Zhong et al. 2022).
Example: IFITM2 of Homo sapiens
Protein: IFITM2 (Q01629) - Interferon-induced transmembrane protein 2 - Homo sapiens (Human) - 2 TMS - Cell membrane / Single-pass membrane protein

8.A.58.1.3  IFITM3 or IFM3 of 133 aas and 2 TMSs, one at residies 60 80, and one C-terminal. It participates in the defense against viral infections (López-Jiménez et al. 2018). It plays a role in the structural stability and function of vacuolar ATPase (V-ATPase), establishing physical contact with the V-ATPase of endosomes which is required for the function of the V-ATPase to lower the pH in phagocytic endosomes, thus establishing an antiviral state (Brass et al. 2009). IFITM3 disrupts intracellular cholesterol homeostasis to block viral entry, underscoring the importance of cholesterol in virus infection (Amini-Bavil-Olyaee et al. 2013). The palmitoyltransferase ZDHHC20 enhances IFITM3 palmitoylation and antiviral activity (McMichael et al. 2017). mTOR inhibitors lower an intrinsic barrier to virus infection mediated by IFITM3 (Shi et al. 2018). IFITM3 directly engages and shuttles incoming viruses to lysosomes. This trafficking is specific to restricted viruses, requires S-palmitoylation and is abrogated in loss-of-function mutants (Spence et al. 2019). Residues F75 and F78 are critical for antiviral activity, but these residues are dispensable for IFITM3 membrane localization and IFITM3/IFITM3 interactions (Winkler et al. 2019). IFITM3 reduces retroviral envelope abundance and function and is counteracted by glycoGag (Ahi et al. 2020). IFITM3 trafficking and turnover are regulated by the VCP/p97 ATPase (Wu et al. 2020). IFN-induced antiviral protein disrupts intracellular cholesterol homeostasis and inhibits the entry of viruses to the host cell cytoplasm by preventing viral fusion with cholesterol depleted endosomes. It may inactivate new enveloped viruses which bud out of the infected cell, by letting them go out with a cholesterol depleted membrane. It is active against multiple viruses, including influenza A virus, SARS coronaviruses (SARS-CoV and SARS-CoV-2), Marburg virus (MARV), Ebola virus (EBOV), Dengue virus (DNV), West Nile virus (WNV), human immunodeficiency virus type 1 (HIV-1), hepatitis C virus (HCV) and vesicular stomatitis virus (VSV) (Narayana et al. 2015, Shi et al. 2021, Zang et al. 2020). IFITM3 is an NTCP co-factor that affects infection with hepatitis B and D viruses (HBV and HDV) in NTCP-expressing hepatoma cells. A direct interaction (PPI) between IFITM3 and NTCP has been demonstrated (Palatini et al. 2022). Cholesterol binds the amphipathic helix of IFITM3 to regulate its antiviral activity (Rahman et al. 2022). IFITM proteins broadly inhibit the entry of diverse pathogenic viruses, including Influenza A virus (IAV), Zika virus, HIV-1, and SARS coronaviruses by inhibiting virus-cell membrane fusion (Rahman et al. 2022). Inhibition of IAV entry by IFITM3 is associated with its ability to promote cellular membrane rigidity via the amphipathic helix found in the intramembrane domain (IMD) of IFITM3. The IFITM-3 (rs12252) variant is involved in HIV-1 mother-to-child transmission susceptibility (Leandro et al. 2023). IFITM1 enhances nonenveloped viral RNA replication by facilitating cholesterol transport to the Golgi (Ishikawa-Sasaki et al. 2023). IFITM3 blocks influenza virus entry by sorting lipids and stabilizing hemifusion (Klein et al. 2023). Interferon-induced transmembrane proteins (IFITM) modulate cell permeability of diverse linked chemotypes (PMID 36546854). IFITM3-mediated activation of TRAF6/MAPK/AP-1 pathways induces acquired TKI resistance in clear cell renal cell carcinoma (Jeong et al. 2024).
Example: IFITM3 of Homo sapiens
Protein: IFITM3 (Q01628) - Interferon-induced transmembrane protein 3 - Homo sapiens (Human) - 2 TMS - Cell membrane / Single-pass type II membrane protein

8.A.58.1.4  IFITM5, Bril, Fragilis4 of 134 aas and 2 TMSs. The human ortholog shows abnormalities comprised deficient TGFbeta and P53 signal pathways as well as cell cycle pathway activation, and a potentially new driver mutation in the interferon induced transmembrane protein 5 (IFITM5) (Sun et al. 2023).
Example: IFITM5 of Mus musculus
Protein: Ifitm5 (O88728) - Interferon-induced transmembrane protein 5 - Mus musculus (Mouse) - 2 TMS - Cell membrane / Multi-pass membrane protein

8.A.58.1.5  Dispanin A2b of 107 aas and 2 TMSs
Example: Dispanin of Torpedo marmorata (marbled electric ray)
Protein: Q91499 - Dispanin subfamily A member 2b - Torpedo marmorata (Marbled electric ray) - 2 TMS - Cell membrane / Multi-pass membrane protein

8.A.58.2.1  The proline-rich transmembrane protein of 340 aas, PRRT2 (Liu et al. 2016) belongs to the Dispanin (formerly the DUF4190) superfamily. Mutations give rise to paroxysmal hypnogenic dyskinesia (PHD), which is considered to be a form of nocturnal frontal lobe epilepsy (NFLE) (Erro et al. 2017). PRRT2 is the single causative gene for a group of paroxysmal syndromes of infancy, including epilepsy, paroxysmal movement disorders, and migraine (Robertson et al. 2019). Rossi et al. 2016 showed that PRRT2 is a type II transmembrane protein in which only the second hydrophobic segment spans the plasma membrane; the first one is associated with the internal surface of the membrane and forms a helix-loop-helix structure without crossing it. The large proline-rich N-terminal domain is localized intracellularly, and only the short C terminus is extracellular. PRRT2 interacts with the Src homology 3 domain-bearing protein, Intersectin 1, an intracellular protein involved in synaptic vesicle cycling. PRRT2 controls neuronal excitability by negatively modulating Na+ channel 1.2/1.6 activity (Fruscione et al. 2018). It interacts with several presynaptic proteins and voltage-gated Na+ channels. Several PRRT2 mutations are the main causes of a wide and heterogeneous spectrum of paroxysmal disorders with a loss-of-function pathomechanism as noted above. The highest expression levels of PRRT2 in brain occurs in cerebellar granule cells (GCs), and cerebellar dysfunctions participate in the dyskinetic phenotype of PRRT2 knockout (KO) mice. Binda et al. 2021 have investigated the effects of PRRT2 deficiency on the intrinsic excitability of GCs. They showed that PRRT2 KO primary GCs display increased expression of Na+ channels, increased amplitude of Na+ currents and increased length of the axon initial segment, leading to an overall enhancement of intrinsic excitability. In acute PRRT2 KO cerebellar slices, GCs were more prone to action potential discharge in response to mossy fiber activation and exhibited an enhancement of transient and persistent Na+ currents, in the absence of changes at the mossy fiber-GC synapses. Thus, a key role of PRRT2 expressed in GCs in the physiological regulation of the excitatory input to the cerebellum is consistent with a major role of a cerebellar dysfunction in the pathogenesis of the PRRT2-linked paroxysmal pathologies (Binda et al. 2021; Landolfi et al. 2021), especially paroxysmal kinesigenic dyskinesia (Ji et al. 2021). PRRT2 modulates presynaptic Ca2+ influx by interacting with P/Q-type channels (Ferrante et al. 2021). Self-limited familial infantile epilepsy (SFIE) is largely associated with variants in PRRT2, and antiepileptic drugs for SFIE have been discussed (Zhao et al. 2021). PRRT2 deficiency facilitates the induction of cerebellar spreading depolarization, and inhibition of cerebellar spreading depolarization prevents the occurrence of dyskinetic movements (Lu et al. 2021). SynDIG4 and PRRT1 act as typical AMPAR auxiliary proteins, while PRRT2 functions at presynaptic sites to regulate synaptic vesicle dynamics and is the causative gene for neurological paroxysmal disorders in humans (Dίaz 2021). PRRT2 specifically binds to GluA1 but has no effect on AMPA receptor-mediated synaptic transmission (Feng et al. 2022). For individuals with PRRT2-associated infantile epilepsy, sodium channel blockers are associated with reduced seizure frequency, but levetiracetam is not (Döring et al. 2022). PRRT2 is the single causative gene for pleiotropic paroxysmal syndromes including epilepsy, kinesigenic dyskinesia, episodic ataxia and migraine. PRRT2 is a neuron-specific type-2 membrane protein with a COOH-terminal intramembrane domain and a long proline-rich amino-terminal cytoplasmic region. PRRT2 is a neuron stability gene that negatively controls intrinsic excitability by regulating surface membrane localization and biophysical properties of voltage-dependent Na+ channels Nav1.2 and Nav1.6, but not Nav1.1. PRRT2 is a dual-domain protein in which the NH2-terminal cytoplasmic region acts as a binding antenna for Na+ channels, while the COOH-terminal membrane domain regulates channel exposure on the membrane (Franchi et al. 2023). Missense mutations in the membrane domain of PRRT2 affect its interaction with Nav1.2 voltage-gated sodium channels (Sterlini et al. 2023). Galcanezumab is a valid and well-tolerated treatment option in PRRT2-associated familial hemiplegic migraine (FHM) (Sottani et al. 2025).
Example: PRRT2 of Homo sapiens [.]
Protein: PRRT2 (Q7Z6L0) - Proline-rich transmembrane protein 2 - Homo sapiens (Human) - 2 TMS - Cell membrane / Multi-pass membrane protein

8.A.58.2.2  Uncharacterized tumor suppressor candidate 5-like protein of 115 aas and 2 TMSs
Example: UP of Strongylocentrotus purpuratus (Purple sea urchin)
Protein: W4Y0F5 - Uncharacterized protein - Strongylocentrotus purpuratus (Purple sea urchin) - 2 TMS

8.A.58.2.3  Transmembrane protein 91, TMEM91 of 172 aas and 2 TMSs.
Example: TMEM91 of Homo sapiens
Protein: TMEM91 (Q6ZNR0) - Transmembrane protein 91 - Homo sapiens (Human) - 2 TMS - Membrane / Multi-pass membrane protein

8.A.58.2.4  Uncharacterized protein of 141 aas and 2 TMSs. Contains a 5 aa repeat: GYGQP in the N-termina 50 aas.
Example: UP of Branchiostoma floridae (Florida lancelet) (Amphioxus)
Protein: C3ZQD8 - Putative uncharacterized protein - Branchiostoma floridae (Florida lancelet) - 2 TMS

8.A.58.2.5  Uncharacterized interferon-induced transmembrane-like protein of 133 aas and 2 TMSs
Example: Interferon-induced transmembrane protein of Nocardiopsis dassonvillei (Actinomadura dassonvillei)
Protein: D7B2C7 - Interferon-induced transmembrane protein - Nocardiopsis dassonvillei (strain ATCC 23218 / DSM 43111 / IMRU 509 / JCM 7437 / NCTC 10488) - 2 TMS

8.A.58.2.6  Uncharacterized protein of 126 aas and 2 TMSs
Example: UP of Gordonia araii
Protein: G7H3K9 - Uncharacterized protein - Gordonia araii NBRC 100433 - 2 TMS

8.A.58.2.7  Uncharacterized protein of 183 aas and 2 TMSs
Example: UP of Mycobacterium avium
Protein: V7NGM6 - Uncharacterized protein - Mycobacterium avium subsp. hominissuis 10-5606 - 2 TMS

8.A.58.2.8  Uncharacterized protein of 201 aas and 2 TMSs
Example: UP of Clostridium leptum
Protein: R6MVI4 - Uncharacterized protein - Clostridium leptum CAG:27 - 2 TMS

8.A.58.2.9  Uncharacterized protein of 179 aas and 2 TMSs
Example: UP of Porphyromonas endodontalis
Protein: C3J8N3 - Uncharacterized protein - Porphyromonas endodontalis (strain ATCC 35406 / BCRC 14492 / JCM 8526 / HG 370) - 2 TMS

8.A.58.2.10  Uncharacterized protein of 156 aas and 2 TMSs.
Example: UP of Actinokineospora spheciospongiae
Protein: W7IXW3 - Uncharacterized protein - Actinokineospora spheciospongiae - 2 TMS

8.A.58.2.11  Uncharacterized protein of 186 aas and 2 TMSs.
Example: UP of Helobdella robusta (Californian leech)
Protein: T1FSM0 - Uncharacterized protein - Helobdella robusta (Californian leech) - 2 TMS

8.A.58.2.12  Uncharacterized protein of 113 aas and 2 TMSs.
Example: UP of Leuconostoc kimchii
Protein: D5T4Y6 - Uncharacterized protein - Leuconostoc kimchii (strain IMSNU 11154 / KCTC 2386 / IH25) - 2 TMS

8.A.58.2.13  Synapse differentiation-inducing gene protein 1, SynDIG1 or TMEM90B, of 258 aas and 2 TMSs. Regulates AMPA receptor content at nascent synapses, and plays a role in postsynaptic development and maturation (Kalashnikova et al. 2010). Palmitoylation of SynDIG1 is regulated by neuronal activity, and plays a critical role in regulating its stability, subcellular localization and function (Kaur et al. 2016). SynDIG1 regulates the maturation of excitatory synapse structure and function (Chenaux et al. 2016; Kirk et al. 2016). SynDIG4 and PRRT1 act as typical AMPAR auxiliary proteins, while PRRT2 functions at presynaptic sites to regulate synaptic vesicle dynamics and is the causative gene for neurological paroxysmal disorders in humans (Dίaz 2021).
Example: SynDIG1 of Homo sapiens
Protein: SYNDIG1 (Q9H7V2) - Synapse differentiation-inducing gene protein 1 - Homo sapiens (Human) - 2 TMS - Cell membrane / Single-pass type II membrane protein

8.A.58.2.14  SynDIG4, Prrt1 or Ng5 of 306 aas and 2 TMSs. Associates with and regulates both AMPA and GluA1 receptors (Kirk et al. 2016). It regulates basal and plasticity-induced AMPA receptor trafficking (Troyano-Rodriguez et al. 2019). SynDIG4 and PRRT1 act as typical AMPAR auxiliary proteins, while PRRT2 functions at presynaptic sites to regulate synaptic vesicle dynamics and is the causative gene for neurological paroxysmal disorders in humans (Dίaz 2021).
Example: SynDIG4 of Mus musculus (Mouse)
Protein: Prrt1 (O35449) - Proline-rich transmembrane protein 1 - Mus musculus (Mouse) - 3 TMS - Cell membrane / Multi-pass membrane protein

8.A.58.2.15  
Protein: TMEM233 (B4DJY2) - Transmembrane protein 233 - Homo sapiens (Human)